Resveratrol (part 24 of 38)
Homo sapiens, Comparative Toxicogenomics Database, MeSH D000077185

- [Plant Extracts co-treated with Resveratrol] results in decreased expression of PRXL2B mRNA (PMID 23557933)
- [Plant Extracts co-treated with Resveratrol] results in decreased expression of PSD mRNA (PMID 23557933)
- [Plant Extracts co-treated with Resveratrol] results in increased expression of PSEN1 mRNA (PMID 23557933)
- [Plant Extracts co-treated with Resveratrol] results in decreased expression of PSENEN mRNA (PMID 23557933)
- [Plant Extracts co-treated with Resveratrol] results in decreased expression of PSG5 mRNA (PMID 23557933)
- [Coumestrol co-treated with Resveratrol] results in increased expression of PSIP1 mRNA (PMID 19167446)
- [Plant Extracts co-treated with Resveratrol] results in increased expression of PSMA2 mRNA (PMID 23557933)
- [Plant Extracts co-treated with Resveratrol] results in increased expression of PSMA3 mRNA (PMID 23557933)
- [Plant Extracts co-treated with Resveratrol] results in increased expression of PSMA6 mRNA (PMID 23557933)
- [Plant Extracts co-treated with Resveratrol] results in increased expression of PSMA7 mRNA (PMID 23557933)
- [Plant Extracts co-treated with Resveratrol] results in increased expression of PSMB1 mRNA (PMID 23557933)
- [Plant Extracts co-treated with Resveratrol] results in increased expression of PSMB5 mRNA (PMID 23557933)
- [Plant Extracts co-treated with Resveratrol] results in decreased expression of PSMB6 mRNA (PMID 23557933)
- [Plant Extracts co-treated with Resveratrol] results in increased expression of PSMB6 mRNA (PMID 23557933)
- [Plant Extracts co-treated with Resveratrol] results in increased expression of PSMB8 mRNA (PMID 23557933)
- [Plant Extracts co-treated with Resveratrol] results in increased expression of PSMC2 mRNA (PMID 23557933)
- [Coumestrol co-treated with Resveratrol] results in increased expression of PSMC3 mRNA (PMID 19167446)
- [Plant Extracts co-treated with Resveratrol] results in increased expression of PSMC3 mRNA (PMID 23557933)
- [Coumestrol co-treated with Resveratrol] results in increased expression of PSMC3IP mRNA (PMID 19167446)
- [Plant Extracts co-treated with Resveratrol] results in increased expression of PSMC5 mRNA (PMID 23557933)
- [Plant Extracts co-treated with Resveratrol] results in increased expression of PSMC6 mRNA (PMID 23557933)
- [Plant Extracts co-treated with Resveratrol] results in increased expression of PSMD1 mRNA (PMID 23557933)
- [Plant Extracts co-treated with Resveratrol] results in increased expression of PSMD12 mRNA (PMID 23557933)
- [Plant Extracts co-treated with Resveratrol] results in increased expression of PSMD6 mRNA (PMID 23557933)
- [Plant Extracts co-treated with Resveratrol] results in increased expression of PSMD7 mRNA (PMID 23557933)
- [Plant Extracts co-treated with Resveratrol] results in increased expression of PSME3IP1 mRNA (PMID 23557933)
- [Lipopolysaccharides co-treated with Resveratrol] results in decreased expression of PSME4 mRNA (PMID 26667767)
- [Coumestrol co-treated with Resveratrol] results in increased expression of PSMG3 mRNA (PMID 19167446)
- [Plant Extracts co-treated with Resveratrol] results in decreased expression of PSORS1C1 mRNA (PMID 23557933)
- [Plant Extracts co-treated with Resveratrol] results in decreased expression of PSORS1C2 mRNA (PMID 23557933)
- [Plant Extracts co-treated with Resveratrol] results in increased expression of PSPC1 mRNA (PMID 23557933)
- [Plant Extracts co-treated with Resveratrol] results in decreased expression of PSPN mRNA (PMID 23557933)
- [Coumestrol co-treated with Resveratrol] results in increased expression of PSRC1 mRNA (PMID 19167446)
- [Plant Extracts co-treated with Resveratrol] results in decreased expression of PSRC1 mRNA (PMID 23557933)
- [Plant Extracts co-treated with Resveratrol] results in increased expression of PSTPIP1 mRNA (PMID 23557933)
- [Plant Extracts co-treated with Resveratrol] results in increased expression of PSTPIP2 mRNA (PMID 23557933)
- [Plant Extracts co-treated with Resveratrol] results in increased expression of PTCD2 mRNA (PMID 23557933)
- [Doxorubicin co-treated with Resveratrol] results in increased expression of PTEN mRNA (PMID 26969377)
- fludarabine promotes the reaction [Resveratrol results in decreased methylation of PTEN promoter] (PMID 21801466)
- Resveratrol inhibits the reaction [N-(3-((2-hydroxynaphthalen-1-ylmethylene)amino)phenyl)-2-phenylpropionamide results in decreased expression of PTEN protein] (PMID 25739523)
- Resveratrol promotes the reaction [Cladribine results in decreased methylation of PTEN promoter] (PMID 21801466)
- Resveratrol promotes the reaction [fludarabine results in decreased methylation of PTEN promoter] (PMID 21801466)
- [Plant Extracts co-treated with Resveratrol] results in increased expression of PTER mRNA (PMID 23557933)
- [Plant Extracts co-treated with Resveratrol] results in decreased expression of PTGER2 mRNA (PMID 23557933)
- [Plant Extracts co-treated with Resveratrol] results in increased expression of PTGER2 mRNA (PMID 23557933)
- Fulvestrant inhibits the reaction [Resveratrol inhibits the reaction [TNF protein results in increased expression of PTGER4 mRNA]] (PMID 24771768)
- Resveratrol inhibits the reaction [TNF protein results in increased expression of PTGER4 mRNA] (PMID 24771768)
- [Coumestrol co-treated with Resveratrol] results in increased expression of PTGES mRNA (PMID 19167446)
- [Plant Extracts co-treated with Resveratrol] results in decreased expression of PTGIS mRNA (PMID 23557933)
- Resveratrol inhibits the reaction [Arachidonic Acid results in increased activity of PTGS1 protein] (PMID 19751497)
- 2-(2-amino-3-methoxyphenyl)-4H-1-benzopyran-4-one inhibits the reaction [Resveratrol affects the localization of PTGS2 protein] (PMID 16928824)
- 2-(2-amino-3-methoxyphenyl)-4H-1-benzopyran-4-one inhibits the reaction [Resveratrol promotes the reaction [PTGS2 protein binds to TP53 protein modified form]] (PMID 16928824)
- 2-(2-amino-3-methoxyphenyl)-4H-1-benzopyran-4-one inhibits the reaction [Resveratrol results in increased expression of PTGS2 protein] (PMID 23495037)
- 3-methyladenine inhibits the reaction [Resveratrol inhibits the reaction [TNF protein results in increased expression of PTGS2 protein]] (PMID 24145604)
- 6-chloro-2,3,4,9-tetrahydro-1H-carbazole-1-carboxamide inhibits the reaction [Resveratrol inhibits the reaction [TNF protein results in increased expression of PTGS2 protein]] (PMID 24145604)
- Chloroquine inhibits the reaction [Resveratrol inhibits the reaction [TNF protein results in increased expression of PTGS2 protein]] (PMID 24145604)
- [Doxorubicin co-treated with Resveratrol] results in decreased expression of PTGS2 mRNA (PMID 26969377)
- [Doxorubicin co-treated with Resveratrol] results in decreased expression of PTGS2 protein (PMID 26969377)
- N-(2-cyclohexyloxy-4-nitrophenyl)methanesulfonamide inhibits the reaction [Resveratrol results in increased expression of PTGS2 mRNA] (PMID 29242151)
- N-(2-cyclohexyloxy-4-nitrophenyl)methanesulfonamide inhibits the reaction [Resveratrol results in increased expression of PTGS2 protein] (PMID 16928824)
- [N-(2-cyclohexyloxy-4-nitrophenyl)methanesulfonamide results in decreased activity of PTGS2 protein] inhibits the reaction [Resveratrol results in increased activity of TP53 protein] (PMID 18446786)
- nano-diamino-tetrac inhibits the reaction [Resveratrol results in increased expression of PTGS2 mRNA] (PMID 31883986)
- Niacinamide inhibits the reaction [Resveratrol inhibits the reaction [TNF protein results in increased expression of PTGS2 protein]] (PMID 24145604)
- [Resveratrol affects the localization of PTGS2 protein] which results in increased activity of TP53 protein (PMID 18446786)
- Resveratrol binds to and results in decreased activity of PTGS2 protein (PMID 10491155)
- [Resveratrol co-treated with indole-3-carbinol] results in decreased expression of PTGS2 mRNA (PMID 32070777)
- [Resveratrol co-treated with lipopolysaccharide, E coli O55-B5] results in decreased expression of PTGS2 mRNA (PMID 21756928)
- [Resveratrol co-treated with nano-diamino-tetrac] promotes the reaction [Thyroxine results in decreased expression of PTGS2 mRNA] (PMID 31883986)
- Resveratrol inhibits the reaction [[Adenosine Triphosphate co-treated with Lipopolysaccharides] results in increased expression of PTGS2 protein] (PMID 24149798)
- Resveratrol inhibits the reaction [Glucose results in increased expression of PTGS2 protein] (PMID 20578705)
- Resveratrol inhibits the reaction [[Hydrogen Peroxide results in increased activity of PTGS2 protein] which results in increased chemical synthesis of Dinoprostone] (PMID 10491155)
- Resveratrol inhibits the reaction [Linoleic Acids, Conjugated results in increased expression of PTGS2 mRNA] (PMID 18776171)
- Resveratrol inhibits the reaction [[Linoleic Acids, Conjugated results in increased expression of PTGS2 protein] which results in increased chemical synthesis of Dinoprost] (PMID 18776171)
- Resveratrol inhibits the reaction [[Lipopolysaccharides co-treated with Nicotine] results in increased expression of PTGS2 protein] (PMID 23199342)
- Resveratrol inhibits the reaction [Lipopolysaccharides results in increased expression of PTGS2 mRNA] (PMID 21371465, 22771391, 38437956)
- Resveratrol inhibits the reaction [[Lipopolysaccharides results in increased expression of PTGS2 mRNA] which results in increased chemical synthesis of Dinoprost] (PMID 20844277)
- Resveratrol inhibits the reaction [[Lipopolysaccharides results in increased expression of PTGS2 mRNA] which results in increased chemical synthesis of Dinoprostone] (PMID 20844277)
- Resveratrol inhibits the reaction [Lipopolysaccharides results in increased expression of PTGS2 protein] (PMID 19938227, 22771391, 26497626)
- Resveratrol inhibits the reaction [[Lipopolysaccharides results in increased expression of PTGS2 protein] which results in increased chemical synthesis of and results in increased secretion of Dinoprostone] (PMID 22771391)
- Resveratrol inhibits the reaction [Niacinamide results in increased expression of PTGS2 protein] (PMID 24962570)
- Resveratrol inhibits the reaction [Particulate Matter results in increased expression of PTGS2 mRNA] (PMID 21652769, 28495310)
- Resveratrol inhibits the reaction [Particulate Matter results in increased expression of PTGS2 protein] (PMID 28495310)
- Resveratrol inhibits the reaction [Phorbol Esters results in increased expression of PTGS2 mRNA] (PMID 10668496)
- Resveratrol inhibits the reaction [Phorbol Esters results in increased expression of PTGS2 protein] (PMID 10668496)
- Resveratrol inhibits the reaction [[Tetradecanoylphorbol Acetate co-treated with Calcimycin] results in increased expression of PTGS2 mRNA] (PMID 19416633)
- Resveratrol inhibits the reaction [[Tetradecanoylphorbol Acetate co-treated with Calcimycin] results in increased expression of PTGS2 protein] (PMID 19416633)
- Resveratrol inhibits the reaction [Tetradecanoylphorbol Acetate results in increased activity of PTGS2 protein] (PMID 9705326)
- Resveratrol inhibits the reaction [Tetradecanoylphorbol Acetate results in increased expression of PTGS2 mRNA] (PMID 22523472, 22595400, 24836925)
- Resveratrol inhibits the reaction [Tetradecanoylphorbol Acetate results in increased expression of PTGS2 protein] (PMID 22523472, 9705326)
- Resveratrol inhibits the reaction [[Tetradecanoylphorbol Acetate results in increased expression of PTGS2 protein] which results in increased chemical synthesis of Dinoprostone] (PMID 22595400)
- Resveratrol inhibits the reaction [TGFA protein results in increased expression of PTGS2 mRNA] (PMID 10783318)
- Resveratrol inhibits the reaction [Thyroxine results in decreased expression of PTGS2 mRNA] (PMID 31883986)
- Resveratrol inhibits the reaction [TNF protein results in increased expression of PTGS2 mRNA] (PMID 23257246)
- Resveratrol inhibits the reaction [TNF protein results in increased expression of PTGS2 protein] (PMID 15489888, 23257246, 24145604)
- Resveratrol promotes the reaction [Ceramides results in increased expression of PTGS2 protein] (PMID 23495037)
- Resveratrol promotes the reaction [PTGS2 protein binds to TP53 protein modified form] (PMID 16928824)
- Resveratrol results in decreased activity of and results in decreased expression of PTGS2 protein (PMID 9705326)
- Resveratrol results in increased expression of and affects the localization of PTGS2 protein (PMID 16928824)
- SIRT1 mutant form inhibits the reaction [Resveratrol inhibits the reaction [TNF protein results in increased expression of PTGS2 mRNA]] (PMID 23257246)
- SIRT1 mutant form inhibits the reaction [Resveratrol inhibits the reaction [TNF protein results in increased expression of PTGS2 protein]] (PMID 23257246)
- SIRT1 protein affects the reaction [Resveratrol inhibits the reaction [TNF protein results in increased expression of PTGS2 protein]] (PMID 24145604)
- SIRT1 protein promotes the reaction [Resveratrol inhibits the reaction [[Lipopolysaccharides results in increased expression of PTGS2 mRNA] which results in increased chemical synthesis of Dinoprost]] (PMID 20844277)
- SIRT1 protein promotes the reaction [Resveratrol inhibits the reaction [[Lipopolysaccharides results in increased expression of PTGS2 mRNA] which results in increased chemical synthesis of Dinoprostone]] (PMID 20844277)
- sirtinol inhibits the reaction [Resveratrol inhibits the reaction [TNF protein results in increased expression of PTGS2 protein]] (PMID 23257246)
- SUMO1 protein affects the reaction [N-(2-cyclohexyloxy-4-nitrophenyl)methanesulfonamide inhibits the reaction [Resveratrol results in increased expression of PTGS2 mRNA]] (PMID 29242151)
- SUMO1 protein affects the reaction [Resveratrol results in increased expression of PTGS2 mRNA] (PMID 29242151)
- Thyroxine inhibits the reaction [Resveratrol affects the localization of PTGS2 protein] (PMID 17984113, 31336132)
- Thyroxine inhibits the reaction [Resveratrol results in increased expression of PTGS2 mRNA] (PMID 31336132)
- [xanthohumol co-treated with Resveratrol] results in decreased expression of PTGS2 mRNA (PMID 32070777)
- [Plant Extracts co-treated with Resveratrol] results in decreased expression of PTH2 mRNA (PMID 23557933)
- [Plant Extracts co-treated with Resveratrol] results in decreased expression of PTHLH mRNA (PMID 23557933)
- [Plant Extracts co-treated with Resveratrol] results in decreased expression of PTK7 mRNA (PMID 23557933)
- [Plant Extracts co-treated with Resveratrol] results in decreased expression of PTMS mRNA (PMID 23557933)
- [Plant Extracts co-treated with Resveratrol] results in decreased expression of PTOV1 mRNA (PMID 23557933)
- [Plant Extracts co-treated with Resveratrol] results in increased expression of PTPN11 mRNA (PMID 23557933)
- [Coumestrol co-treated with Resveratrol] results in decreased expression of PTPN12 mRNA (PMID 19167446)
- [Coumestrol co-treated with Resveratrol] results in decreased expression of PTPN21 mRNA (PMID 19167446)
- [Plant Extracts co-treated with Resveratrol] results in increased expression of PTPRA mRNA (PMID 23557933)
- [Plant Extracts co-treated with Resveratrol] results in decreased expression of PTPRCAP mRNA (PMID 23557933)
- PTPRE protein affects the reaction [Resveratrol results in decreased phosphorylation of STAT3 protein] (PMID 26911335)
- [Coumestrol co-treated with Resveratrol] results in decreased expression of PTPRF mRNA (PMID 19167446)
- [Plant Extracts co-treated with Resveratrol] results in decreased expression of PTPRN mRNA (PMID 23557933)
- [Plant Extracts co-treated with Resveratrol] results in decreased expression of PTPRN2 mRNA (PMID 23557933)
- [Plant Extracts co-treated with Resveratrol] results in decreased expression of PTPRU mRNA (PMID 23557933)
- [Plant Extracts co-treated with Resveratrol] results in increased expression of PTRH2 mRNA (PMID 23557933)
- [Coumestrol co-treated with Resveratrol] results in increased expression of PTTG1 mRNA (PMID 19167446)
- [Plant Extracts co-treated with Resveratrol] results in increased expression of PTTG1IP mRNA (PMID 23557933)
- [Plant Extracts co-treated with Resveratrol] results in decreased expression of PTX4 mRNA (PMID 23557933)
- [Plant Extracts co-treated with Resveratrol] results in increased expression of PUM3 mRNA (PMID 23557933)
- [Plant Extracts co-treated with Resveratrol] results in increased expression of PUS10 mRNA (PMID 23557933)
- [Plant Extracts co-treated with Resveratrol] results in decreased expression of PVALEF mRNA (PMID 23557933)
- [Plant Extracts co-treated with Resveratrol] results in decreased expression of PVRIG mRNA (PMID 23557933)
- [Plant Extracts co-treated with Resveratrol] results in increased expression of PWP1 mRNA (PMID 23557933)
- [Plant Extracts co-treated with Resveratrol] results in increased expression of PWP2 mRNA (PMID 23557933)
- [Plant Extracts co-treated with Resveratrol] results in decreased expression of PXDNL mRNA (PMID 23557933)
- Resveratrol inhibits the reaction [[Lipopolysaccharides co-treated with Adenosine Triphosphate] results in decreased expression of PYCARD mRNA] (PMID 24149798)
- [Plant Extracts co-treated with Resveratrol] results in decreased expression of PYCR1 mRNA (PMID 23557933)
- [Plant Extracts co-treated with Resveratrol] results in decreased expression of PYDC1 mRNA (PMID 23557933)
- [Plant Extracts co-treated with Resveratrol] results in decreased expression of PYGO2 mRNA (PMID 23557933)
- [Plant Extracts co-treated with Resveratrol] results in decreased expression of PYY mRNA (PMID 23557933)
- [Plant Extracts co-treated with Resveratrol] results in decreased expression of PYY2 mRNA (PMID 23557933)
- [Plant Extracts co-treated with Resveratrol] results in increased expression of QDPR mRNA (PMID 23557933)
- [Plant Extracts co-treated with Resveratrol] results in increased expression of QKI mRNA (PMID 23557933)
- [Plant Extracts co-treated with Resveratrol] results in decreased expression of QPCTL mRNA (PMID 23557933)
- [Plant Extracts co-treated with Resveratrol] results in decreased expression of QPRT mRNA (PMID 23557933)
- [Plant Extracts co-treated with Resveratrol] results in increased expression of QTRT1 mRNA (PMID 23557933)
- [Plant Extracts co-treated with Resveratrol] results in increased expression of QTRT2 mRNA (PMID 23557933)
- [Plant Extracts co-treated with Resveratrol] results in increased expression of R3HCC1L mRNA (PMID 23557933)
- [Plant Extracts co-treated with Resveratrol] results in increased expression of RAB11FIP2 mRNA (PMID 23557933)
- [Plant Extracts co-treated with Resveratrol] results in increased expression of RAB12 mRNA (PMID 23557933)
- [Plant Extracts co-treated with Resveratrol] results in decreased expression of RAB19 mRNA (PMID 23557933)
- [Plant Extracts co-treated with Resveratrol] results in increased expression of RAB1A mRNA (PMID 23557933)
- [Plant Extracts co-treated with Resveratrol] results in increased expression of RAB21 mRNA (PMID 23557933)
- [Plant Extracts co-treated with Resveratrol] results in increased expression of RAB24 mRNA (PMID 23557933)
- [Plant Extracts co-treated with Resveratrol] results in decreased expression of RAB26 mRNA (PMID 23557933)
- [Coumestrol co-treated with Resveratrol] results in increased expression of RAB31 mRNA (PMID 19167446)
- [Plant Extracts co-treated with Resveratrol] results in decreased expression of RAB36 mRNA (PMID 23557933)
- [Plant Extracts co-treated with Resveratrol] results in increased expression of RAB3GAP1 mRNA (PMID 23557933)
- [Plant Extracts co-treated with Resveratrol] results in decreased expression of RAB3IL1 mRNA (PMID 23557933)
- [Plant Extracts co-treated with Resveratrol] results in decreased expression of RAB40A mRNA (PMID 23557933)
- [Plant Extracts co-treated with Resveratrol] results in decreased expression of RAB41 mRNA (PMID 23557933)
- [Plant Extracts co-treated with Resveratrol] results in decreased expression of RAB44 mRNA (PMID 23557933)
- [Plant Extracts co-treated with Resveratrol] results in decreased expression of RAB5B mRNA (PMID 23557933)
- [Plant Extracts co-treated with Resveratrol] results in decreased expression of RAB6C mRNA (PMID 23557933)
- [Plant Extracts co-treated with Resveratrol] results in decreased expression of RAB7A mRNA (PMID 23557933)
- [Plant Extracts co-treated with Resveratrol] results in decreased expression of RAB9B mRNA (PMID 23557933)
- [Plant Extracts co-treated with Resveratrol] results in decreased expression of RABAC1 mRNA (PMID 23557933)
- [Plant Extracts co-treated with Resveratrol] results in increased expression of RABEP1 mRNA (PMID 23557933)
- [Plant Extracts co-treated with Resveratrol] results in increased expression of RABGAP1 mRNA (PMID 23557933)
- [Plant Extracts co-treated with Resveratrol] results in increased expression of RABGEF1 mRNA (PMID 23557933)
- [Plant Extracts co-treated with Resveratrol] results in decreased expression of RABL2A mRNA (PMID 23557933)
- [Plant Extracts co-treated with Resveratrol] results in decreased expression of RABL2B mRNA (PMID 23557933)
- [Coumestrol co-treated with Resveratrol] results in increased expression of RACGAP1 mRNA (PMID 19167446)
- [Plant Extracts co-treated with Resveratrol] results in increased expression of RACGAP1 mRNA (PMID 23557933)
- [Plant Extracts co-treated with Resveratrol] results in increased expression of RAD1 mRNA (PMID 23557933)
- [Plant Extracts co-treated with Resveratrol] results in increased expression of RAD17 mRNA (PMID 23557933)
- [Coumestrol co-treated with Resveratrol] results in increased expression of RAD51 mRNA (PMID 19167446)
- [Plant Extracts co-treated with Resveratrol] results in decreased expression of RAD51 mRNA (PMID 23557933)
- [Plant Extracts co-treated with Resveratrol] results in increased expression of RAD51 mRNA (PMID 23557933)
- [Coumestrol co-treated with Resveratrol] results in increased expression of RAD51AP1 mRNA (PMID 19167446)
- [Coumestrol co-treated with Resveratrol] results in increased expression of RAD51C mRNA (PMID 19167446)
- [Coumestrol co-treated with Resveratrol] results in increased expression of RAD54B mRNA (PMID 19167446)
- [Coumestrol co-treated with Resveratrol] results in increased expression of RAD54L mRNA (PMID 19167446)
- [Plant Extracts co-treated with Resveratrol] results in increased expression of RAE1 mRNA (PMID 23557933)
- [Plant Extracts co-treated with Resveratrol] results in decreased expression of RAET1G mRNA (PMID 23557933)
- [Plant Extracts co-treated with Resveratrol] results in decreased expression of RAET1L mRNA (PMID 23557933)
- Resveratrol inhibits the reaction [Glucose results in increased phosphorylation of RAF1 protein] (PMID 38156429)
- Resveratrol inhibits the reaction [Paclitaxel results in increased phosphorylation of RAF1 protein] (PMID 12510025)
- [Plant Extracts co-treated with Resveratrol] results in decreased expression of RAI2 mRNA (PMID 23557933)
- [Plant Extracts co-treated with Resveratrol] results in increased expression of RALB mRNA (PMID 23557933)
- [Plant Extracts co-treated with Resveratrol] results in increased expression of RALGAPA1 mRNA (PMID 23557933)
- [Plant Extracts co-treated with Resveratrol] results in increased expression of RALGAPB mRNA (PMID 23557933)
- [Plant Extracts co-treated with Resveratrol] results in decreased expression of RAMP2 mRNA (PMID 23557933)
- [Plant Extracts co-treated with Resveratrol] results in increased expression of RANBP1 mRNA (PMID 23557933)
- [Plant Extracts co-treated with Resveratrol] results in increased expression of RANBP2 mRNA (PMID 23557933)
- [Plant Extracts co-treated with Resveratrol] results in decreased expression of RAP1GAP mRNA (PMID 23557933)
- [Lipopolysaccharides co-treated with Resveratrol] results in decreased expression of RAPH1 mRNA (PMID 26667767)
- [Plant Extracts co-treated with Resveratrol] results in decreased expression of RARA mRNA (PMID 23557933)
- [Plant Extracts co-treated with Resveratrol] results in increased expression of RARS1 mRNA (PMID 23557933)
- [Plant Extracts co-treated with Resveratrol] results in increased expression of RARS2 mRNA (PMID 23557933)
- [Plant Extracts co-treated with Resveratrol] results in increased expression of RASA2 mRNA (PMID 23557933)
- [Coumestrol co-treated with Resveratrol] results in decreased expression of RASD1 mRNA (PMID 19167446)
- [Plant Extracts co-treated with Resveratrol] results in decreased expression of RASD1 mRNA (PMID 23557933)
- [Plant Extracts co-treated with Resveratrol] results in decreased expression of RASD2 mRNA (PMID 23557933)
- [Plant Extracts co-treated with Resveratrol] results in decreased expression of RASEF mRNA (PMID 23557933)
- [Plant Extracts co-treated with Resveratrol] results in decreased expression of RASL10B mRNA (PMID 23557933)
- [Plant Extracts co-treated with Resveratrol] results in increased expression of RASSF1 mRNA (PMID 23557933)
- [Plant Extracts co-treated with Resveratrol] results in increased expression of RASSF2 mRNA (PMID 23557933)
- [Plant Extracts co-treated with Resveratrol] results in decreased expression of RASSF7 mRNA (PMID 23557933)
- [Plant Extracts co-treated with Resveratrol] results in decreased expression of RAVER1 mRNA (PMID 23557933)
- [Plant Extracts co-treated with Resveratrol] results in decreased expression of RAX2 mRNA (PMID 23557933)
- Resveratrol inhibits the reaction [cudraflavone B results in decreased phosphorylation of RB1 protein] (PMID 23881456)
- [Temozolomide co-treated with Resveratrol] results in increased phosphorylation of RB1 protein (PMID 23522185)
- [Plant Extracts co-treated with Resveratrol] results in increased expression of RBAK mRNA (PMID 23557933)
- [Plant Extracts co-treated with Resveratrol] results in increased expression of RBBP5 mRNA (PMID 23557933)
- [Coumestrol co-treated with Resveratrol] results in increased expression of RBBP8 mRNA (PMID 19167446)
- [Plant Extracts co-treated with Resveratrol] results in decreased expression of RBBP8NL mRNA (PMID 23557933)
- [Plant Extracts co-treated with Resveratrol] results in increased expression of RBBP9 mRNA (PMID 23557933)
- [Plant Extracts co-treated with Resveratrol] results in increased expression of RBIS mRNA (PMID 23557933)
- [Plant Extracts co-treated with Resveratrol] results in increased expression of RBL2 mRNA (PMID 23557933)
- [Plant Extracts co-treated with Resveratrol] results in increased expression of RBM12B mRNA (PMID 23557933)
- [Coumestrol co-treated with Resveratrol] results in increased expression of RBM15 mRNA (PMID 19167446)
- [Plant Extracts co-treated with Resveratrol] results in increased expression of RBM15 mRNA (PMID 23557933)
- [Plant Extracts co-treated with Resveratrol] results in increased expression of RBM17 mRNA (PMID 23557933)
- [Plant Extracts co-treated with Resveratrol] results in increased expression of RBM19 mRNA (PMID 23557933)
- [Coumestrol co-treated with Resveratrol] results in increased expression of RBM24 mRNA (PMID 19167446)
- [Plant Extracts co-treated with Resveratrol] results in increased expression of RBM28 mRNA (PMID 23557933)
- [Plant Extracts co-treated with Resveratrol] results in increased expression of RBM34 mRNA (PMID 23557933)
- [Plant Extracts co-treated with Resveratrol] results in increased expression of RBM39 mRNA (PMID 23557933)
- [Plant Extracts co-treated with Resveratrol] results in increased expression of RBM5 mRNA (PMID 23557933)
- [Coumestrol co-treated with Resveratrol] results in decreased expression of RBMS1 mRNA (PMID 19167446)
- [Plant Extracts co-treated with Resveratrol] results in decreased expression of RBP2 mRNA (PMID 23557933)
- [Plant Extracts co-treated with Resveratrol] results in decreased expression of RBP4 mRNA (PMID 23557933)
- [Plant Extracts co-treated with Resveratrol] results in decreased expression of RBPJL mRNA (PMID 23557933)
- [Plant Extracts co-treated with Resveratrol] results in increased expression of RBSN mRNA (PMID 23557933)
- [Plant Extracts co-treated with Resveratrol] results in increased expression of RC3H2 mRNA (PMID 23557933)
- [Plant Extracts co-treated with Resveratrol] results in increased expression of RCBTB1 mRNA (PMID 23557933)
- [Plant Extracts co-treated with Resveratrol] results in increased expression of RCBTB2 mRNA (PMID 23557933)
- [Plant Extracts co-treated with Resveratrol] results in increased expression of RCC2 mRNA (PMID 23557933)
- [Coumestrol co-treated with Resveratrol] results in increased expression of RCCD1 mRNA (PMID 19167446)
- [Plant Extracts co-treated with Resveratrol] results in increased expression of RCCD1 mRNA (PMID 23557933)
- [Plant Extracts co-treated with Resveratrol] results in increased expression of RCHY1 mRNA (PMID 23557933)
- [Plant Extracts co-treated with Resveratrol] results in increased expression of RCN1 mRNA (PMID 23557933)
- [Plant Extracts co-treated with Resveratrol] results in decreased expression of RD3 mRNA (PMID 23557933)
- [Plant Extracts co-treated with Resveratrol] results in increased expression of RDX mRNA (PMID 23557933)
- [Plant Extracts co-treated with Resveratrol] results in increased expression of RECQL mRNA (PMID 23557933)
- [Coumestrol co-treated with Resveratrol] results in increased expression of RECQL4 mRNA (PMID 19167446)
- [Plant Extracts co-treated with Resveratrol] results in decreased expression of RECQL4 mRNA (PMID 23557933)
- [Plant Extracts co-treated with Resveratrol] results in decreased expression of REEP2 mRNA (PMID 23557933)
- [Plant Extracts co-treated with Resveratrol] results in increased expression of REEP3 mRNA (PMID 23557933)
- [Coumestrol co-treated with Resveratrol] results in increased expression of REEP4 mRNA (PMID 19167446)
- Resveratrol inhibits the reaction [Oxygen deficiency results in increased expression of REL mRNA] (PMID 23452621)
- 3-(4-methylphenylsulfonyl)-2-propenenitrile promotes the reaction [Resveratrol results in decreased activity of RELA protein] (PMID 18222423)
- [Doxorubicin co-treated with Resveratrol] results in decreased expression of RELA protein (PMID 26969377)
